Pathway figure: Macrophages in the progression of CP to PC: M2 macrophages interact with PSCs and contribute to the fibrotic process in the pancreas
Paper: Based on the immune system: the role of the IL-2 family in pancreatic disease. Yuqing Zhu, et al. Front Immunol. 2025;16(NA). PMC11825815, F2
Text mining of the figure suggests these Homo sapiens genes: PSC, EGF, TNF, EGFR, STAT3

Caption: Macrophages in the progression of CP to PC: M2 macrophages interact with PSCs and contribute to the fibrotic process in the pancreas. At the same time, M1 macrophages release cytotoxins such as ROS, which promote genetic instability. M1 macrophages also release pro-inflammatory factors such as EGF, TNF-α, and IL-6, which bind to the corresponding receptors on the cell surface and activate multiple downstream oncogenic signaling pathways. Ultimately, CP cells exhibit proliferation, anti-apoptosis, inflammatory response, epithelial mesenchymal transition (EMT), and stem cell properties, completing its transformation into an invasive PC
